KEGG pathway: Furfural degradation

11 reactions in ModelSEED biochemistry, ordered through shared intermediates.

1. rxn21092 | hydroxymethylfurfural reductase (NADH) activity | NADH + H+ + HMF <=> NAD + 2,5-Di(hydroxymethyl)furan | dG'0 -6.9 +/- 0.3 kcal/mol (eQuilibrator)
2. rxn23375 | RXN-13090.c | H2O + O2 + HMF => H2O2 + H+ + 5-hydroxymethylfurfural-2-furoate
3. rxn23376 | RXN-13091.c | O2 + 5-hydroxymethylfurfural-2-furoate => H2O2 + 5-formyl-2-furoate
4. rxn23377 | RXN-13092.c | H2O + O2 + 5-formyl-2-furoate => H2O2 + H+ + 2,5-furan dicarboxylate
5. rxn23378 | RXN-13093.c | H+ + 2,5-furan dicarboxylate <=> CO2 + 2-Furoate
6. rxn02140 | 2-Furoate:CoA ligase (AMP-forming) | ATP + CoA + 2-Furoate <=> PPi + AMP + 2-Furoyl-CoA | EC 6.2.1.31; dG'0 -1.5 +/- 0.4 kcal/mol (eQuilibrator)
7. rxn06291 | 2-Furoyl-CoA:(acceptor) 5-oxidoreductase (hydroxylating) | H2O + 2-Furoyl-CoA + A <=> S-(5-Hydroxy-2-furoyl)-CoA + AH2 | EC 1.3.99.8
8. rxn40083 | unnamed reaction | H2O + S-(5-Hydroxy-2-furoyl)-CoA => 2-oxoglutaryl-CoA
9. rxn23383 | RXN-13098.c | H2O + 2-oxoglutaryl-CoA => CoA + 2-Oxoglutarate + H+ | dG'0 -6.1 +/- 0.5 kcal/mol (eQuilibrator)
10. rxn23384 | RXN-13099.c | NAD + furfuryl alcohol <=> NADH + H+ + Furfural | EC 1.1.1.1; dG'0 6.9 +/- 0.3 kcal/mol (eQuilibrator)
11. rxn23385 | RXN-13100.c | H2O + O2 + Furfural => H2O2 + H+ + 2-Furoate